# (S)-hydroxynitrile lyase
EC 4.1.2.47
Class: Lyases > Carbon-carbon lyases > Aldehyde-lyases
Systematic name: (S)-cyanohydrin lyase (cyanide-forming)
Also called: (S)-cyanohydrin producing hydroxynitrile lyase; (S)-oxynitrilase; (S)-HbHNL; (S)-MeHNL; hydroxynitrile lyase; oxynitrilase; HbHNL; MeHNL; (S)-selective hydroxynitrile lyase; (S)-cyanohydrin carbonyl-lyase (cyanide forming)

## Reaction
* (1) an aliphatic (S)-hydroxynitrile = cyanide + an aliphatic aldehyde or ketone
* (2) an aromatic (S)-hydroxynitrile = cyanide + an aromatic aldehyde

## Reactions in KEGG
* Cyanohydrin <=> Cyanide ion + Aldehyde (R01409)
* Cyanohydrin <=> Ketone + Cyanide ion (R02811)
* Acetone cyanohydrin <=> Hydrogen cyanide + Acetone (R01553)
* (S)-Hydroxynitrile <=> Cyanide ion + Aldehyde (R09359)

## Substrates
* aliphatic (S)-hydroxynitrile; aromatic (S)-hydroxynitrile

## Products
* cyanide; aliphatic aldehyde; aliphatic ketone; aromatic aldehyde

## Pathways
* Cyanoamino acid metabolism (map00460)
* Metabolic pathways (map01100)
* Biosynthesis of secondary metabolites (map01110)

## Comment
* Hydroxynitrile lyases catalyses the the cleavage of hydroxynitriles into cyanide and the corresponding aldehyde or ketone. In nature the liberation of cyanide serves as a defense mechanism against herbivores and microbial attack in plants. In vitro the enzymes from Manihot esculenta and Hevea brasiliensis accept a broad range of aliphatic and aromatic carbonyl compounds as substrates and catalyse the formation of (S)-hydroxynitriles [1,10].

## Orthologs
* (S)-hydroxynitrile lyase (HNL, K13033)

## History
* EC 4.1.2.47 created 2011

## References
* Forster S et al. The first recombinant hydroxynitrile lyase and its application in the synthesis of (S)-cyanohydrins. Angew Chem Int Ed 35:437-439 (1996)
* Buhler H et al. Substrate specificity of mutants of the hydroxynitrile lyase from Manihot esculenta. Chembiochem 4:211-6 (2003) PMID:12616635
* Semba H et al. Expression of hydroxynitrile lyase from Manihot esculenta in yeast and its application in (S)-mandelonitrile production using an immobilized enzyme reactor. Biosci Biotechnol Biochem 72:1457-63 (2008) PMID:18540112
* Avi M et al. Improvement of a stereoselective biocatalytic synthesis by substrate and enzyme engineering: 2-hydroxy-(4'-oxocyclohexyl)acetonitrile as the model. Chemistry 14:11415-22 (2008) PMID:19006143
* von Langermann J et al. Hydroxynitrile lyase catalyzed cyanohydrin synthesis at high pH-values. Bioprocess Biosyst Eng 31:155-61 (2008) PMID:18204865
* Schmidt A et al. Atomic resolution crystal structures and quantum chemistry meet to reveal subtleties of hydroxynitrile lyase catalysis. J Biol Chem 283:21827-36 (2008) PMID:18524775
* Gartler G et al. Structural determinants of the enantioselectivity of the hydroxynitrile lyase from Hevea brasiliensis. J Biotechnol 129:87-97 (2007) PMID:17250917
* Wagner UG et al. Crystallization and preliminary X-ray diffraction studies of a hydroxynitrile lyase from Hevea brasiliensis. Acta Crystallogr D Biol Crystallogr 52:591-3 (1996) PMID:15299689
* Schmidt M et al. Preparation of optically active cyanohydrins using the (S)-hydroxynitrile lyase from Hevea brasiliensis. Tetrahedron 52:7833-7840 (1996)
* Klempier N and Griengl H. Aliphatic (S)-cyanohydrins by enzyme catalyzed synthesis. Tetrahedron Lett 34:4769-4772 (1993)
